A KEGG ortholog group

Functional classification
  KEGG Orthology (KO) > Not Included in Pathway or Brite > Poorly characterized > Function unknown

The ortholog described above: uncharacterized protein
KEGG ortholog K07108

Cross-references
  COG: COG2522
